EC 3.2.1.200: exo-chitinase (non-reducing end)

Reaction catalysed:
- Hydrolysis of N,N'-diacetylchitobiose from the non-reducing end of chitin and chitodextrins
Comments:
- The enzyme hydrolyzes the second glycosidic (1->4) linkage from non-reducing ends of chitin and chitodextrin molecules, liberating N,N'-diacetylchitobiose disaccharides. cf. EC 3.2.1.201.
Class: Hydrolases (EC 3.-.-.-) > Glycosylases (EC 3.2.-.-) > Glycosidases, i.e. enzymes hydrolyzing O- and S-glycosyl compounds (EC 3.2.1.-)
Pathways recorded on its proteins:
- Glycan degradation; chitin degradation (1)

Swiss-Prot proteins (1 in 1 organisms):
- Arabidopsis thaliana (Mouse-ear cress): ChiC (O81862)
